Organism: Arabidopsis thaliana
Source: PlantGSEA

Genes (6):
FADA FAD6 FAD2 FAD8 FAD7 FAD3

Gene list: PHOSPHOLIPID_DESATURATION
phospholipid desaturation
Collection: other
